Organism: Staphylococcus capitis SK14
Source: RegPrecise 3
Regulator type: Transcription factor
Regulation mode: repressor
Size: 20 genes in 9 operons
Method: comparative genomics reconstruction; positions are relative to the first gene's start codon

Regulated operons:
Operon tcyP
  Site: ATATCCTTATTATATATGTCGGAATAC at -57 (score 5.1)
  tcyP (STACA0001_1450): L-cystine uptake protein tcyP
Operon tcyA-tcyB-tcyC
  Site: TTATTCCGATTAGAATAATAAGATTAA at -40 (score 6)
  tcyA (STACA0001_1063): L-cystine uptake ABC transporter, L-cystine-binding protein TcyA
  tcyB (STACA0001_1064): L-cystine uptake ABC transporter, permease protein TcyB
  tcyC (STACA0001_1065): L-cystine uptake ABC transporter, ATP-binding protein TcyC
Operon SA2080
  Site: AAAAGTCGAGTGTTAAACTAGGATTAA at -57 (score 4.2)
  SA2080 (STACA0001_1208): putative acyl-CoA dehydrogenase
Operon metN2-metP2-metQ2
  Site: ATATTCAGATAAGTATAATCAGAATTG at -43 (score 5.4)
  metN2 (STACA0001_1483): methionine ABC transporter paralog, ATP-binding protein MetN2
  metP2 (STACA0001_1484): methionine ABC transporter paralog, permease protein MetP2
  metQ2 (STACA0001_1485): methionine ABC transporter paralog, substrate-binding protein MetQ2
Operon luxS
  Site: TAATTATTACTTATTCTATCGGAATAA at -193 (score 5.5)
  luxS (STACA0001_0838): S-ribosylhomocysteinase
Operon mccA-mccB
  Site: TAATTCATACCTGATAAGTAAGAATTT at -96 (score 5.4)
  mccA (STACA0001_1480): cystathionine beta-synthase
  mccB (STACA0001_1481): cystathionine gamma-lyase
Operon cysK
  Site: TATATCCGATAGGAAAACTAAGTTTTA at -57 (score 4.9)
  cysK (STACA0001_2088): cysteine synthase
Operon cysJ-cysI-cysG-sirC-ytnM-cysD-cysC
  Site: TAAAGCATAGTATTCCGATAAGATATA at -246 (score 4.7)
  cysJ (STACA0001_1811): sulfite reductase [NADPH] flavoprotein, alpha-component
  cysI (STACA0001_1810): sulfite reductase (NADPH) hemoprotein, beta-component
  cysG (STACA0001_1809): uroporphyrin-III C-methyltransferase
  sirC (STACA0001_1808): Precorrin-2 dehydrogenase
  ytnM (STACA0001_1807): conserved membrane protein YtnM
  cysD (STACA0001_1806): sulfate adenylyltransferase
  cysC (STACA0001_1805): adenylylsulfate kinase
Operon cysH
  Site: TTATTCTGACAATTCAGATAGGAATTT at -71 (score 5.5)
  cysH (STACA0001_1812): phosphoadenosine phosphosulfate reductase

Regulon: CymR regulon
Biological process: Cysteine metabolism
Effector: O-acetyl-L-serine; CysK, cysteine synthetase
Regulator family: Rrf2
Regulator locus tag: STACA0001_2394
Regulog: CymR - Staphylococcaceae
